Albumin-Bound Paclitaxel
Mus musculus, Comparative Toxicogenomics Database, MeSH D000068196

Albumin-Bound Paclitaxel results in increased expression of mRNA:
- Batf3, Cd74, Cd83, Cybb, Fcgr1, H2-Aa, H2-DMa, H2-M3, H2-T23, Psmb9, Tnf (PMID 31249575)

Albumin-Bound Paclitaxel results in decreased expression of mRNA:
- Map3k14 (PMID 31249575)
